# DNA (cytosine-5)-methyltransferase 3
KEGG ortholog K17398
Symbol: DNMT3
EC: 2.1.1.37

[Reactions catalysed]
  S-Adenosyl-L-methionine + DNA cytosine <=> S-Adenosyl-L-homocysteine + 5-Methylcytosine in DNA (R04858)

[Pathways]
  Cysteine and methionine metabolism (map00270)
  Metabolic pathways (map01100)
  Efferocytosis (map04148)
  MicroRNAs in cancer (map05206)

[Modules]
  Methionine degradation (M00035)

[Diseases]
  Acute myeloid leukemia (H00003)
  Peripheral T cell lymphoma (H01892)
  Tatton-Brown-Rahman syndrome (H02294)
  Myelodysplastic/myeloproliferative neoplasms (H02410)
  Chronic myelomonocytic leukemia (H02411)
  Heyn-Sproul-Jackson syndrome (H02668)

[Functional classification]
  KEGG Orthology (KO) > Brite Hierarchies > Protein families: genetic information processing > Transcription factors
  KEGG Orthology (KO) > Brite Hierarchies > Protein families: genetic information processing > DNA replication proteins
  KEGG Orthology (KO) > Brite Hierarchies > Protein families: genetic information processing > Chromosome and associated proteins
  Enzymes > 2. Transferases > 2.1  Transferring one-carbon groups > 2.1.1  Methyltransferases > 2.1.1.37  DNA (cytosine-5-)-methyltransferase
  Transcription factors > Eukaryotic type > Zinc finger > Cys4 GATA-factors
  DNA replication proteins > Eukaryotic type > DNA Replication Termination Factors > DNA methylation enzymes
  Chromosome and associated proteins > Eukaryotic type > Heterochromatin formation proteins > Other heterochromatin formation proteins

[Genes in model organisms]
  Homo sapiens (human): DNMT3A
  Mus musculus (house mouse): Dnmt3a
  Arabidopsis thaliana (thale cress): DRM2, DRM1, AT5G27650
  Rattus norvegicus (rat): Dnmt3a, Dnmt3b
  Danio rerio (zebrafish): dnmt3aa, dnmt3ab
  Oryza sativa japonica (Japanese rice): DRM2, 4337816

[Cross-references]
  GO: 0003886

[References]
  Jurkowski TP and Jeltsch A. On the evolutionary origin of eukaryotic DNA methyltransferases and Dnmt2. PLoS One 6:e28104 (2011) doi:10.1371/journal.pone.0028104
  Ponger L and Li WH. Evolutionary diversification of DNA methyltransferases in eukaryotic genomes. Mol Biol Evol 22:1119-28 (2005) doi:10.1093/molbev/msi098
  Okano M et al. DNA methyltransferases Dnmt3a and Dnmt3b are essential for de novo methylation and mammalian development. Cell 99:247-57 (1999) doi:10.1016/S0092-8674(00)81656-6
